4-(gamma-L-glutamylamino)butanoy-[BtrI ACP] (cpd42529) in ModelSEED biochemistry

Formed in:
- ATP + L-Glutamate + 4-aminobutanoyl-[BtrI ACP] <=> ADP + Phosphate + H+ + 4-(gamma-L-glutamylamino)butanoy-[BtrI ACP] (rxn53604)
Consumed in:
- O2 + FMNH2 + 4-(gamma-L-glutamylamino)butanoy-[BtrI ACP] <=> H2O + FMN + H+ + 4-(gamma-L-glutamylamino)-(2S)-2-hydroxybutanoyl-[BtrI ACP] (rxn53606)